Curated chemical-gene interactions, Comparative Toxicogenomics Database
Organism: Homo sapiens

The compound binds to protein:
- ALB (PMID 12586319)

The compound affects the localization of protein:
- AR (PMID 17505938)

The compound results in decreased expression of mRNA:
- AR (PMID 17505938)

Interactions in context:
- the compound binds to and results in decreased activity of AR protein (PMID 17505938)

Compound: norelgestromin (MeSH C449219)
